iCstrKCNa01FB23 (BioModels MODEL2304270005): Carbon fixation pathways in prokaryotes
Organism: Corynebacterium striatum
19 reactions and 26 genes.

reaction | equation | compartment | EC | gene rule | PMID
Acetate kinase | Acetate + ATP <-> Acetyl phosphate + ADP | cytosol | 2.7.2.15 | WP_086890658 or WP_086890663 | -
Phosphotransacetylase | Acetyl-CoA + Phosphate <-> Acetyl phosphate + CoA | cytosol | 2.3.1.8 | WP_086890662 | -
Formate-tetrahydrofolate ligase | ATP + Formate + 5,6,7,8-Tetrahydrofolate -> 10-Formyltetrahydrofolate + ADP + Phosphate | cytosol | 6.3.4.3 | WP_086891399 | -
Methenyltetrahydrofolate cyclohydrolase | H2O + 5,10-Methenyltetrahydrofolate <-> 10-Formyltetrahydrofolate + H+ | cytosol | 3.5.4.9 | WP_086891399 or WP_086892001 | -
Fumarase | Fumarate + H2O <-> L-Malate | cytosol | 4.2.1.2 | WP_086891679 | -
Malate dehydrogenase | L-Malate + NAD+ <-> H+ + NADH + Oxaloacetate | cytosol | 1.1.1.37 | WP_086890518 or WP_086890870 | -
Isocitrate dehydrogenase (NADP) | Isocitrate + NADP+ <-> 2-Oxoglutarate + CO2 + NADPH | cytosol | 1.1.1.42 | WP_086891984 | -
Methylenetetrahydrofolate dehydrogenase (NADP) | 5,10-Methylenetetrahydrofolate + NADP+ <-> 5,10-Methenyltetrahydrofolate + NADPH | cytosol | 1.5.1.5 | WP_086892001 | -
Pyruvate carboxylase | ATP + Bicarbonate + Pyruvate -> ADP + H+ + Oxaloacetate + Phosphate | cytosol | 6.4.1.1 | WP_086891262 or WP_086891954 | -
Phosphoenolpyruvate carboxylase | CO2 + H2O + Phosphoenolpyruvate -> H+ + Oxaloacetate + Phosphate | cytosol | 4.1.1.31 | WP_086891991 | -
Propionyl-CoA carboxylase | ATP + Bicarbonate + Propanoyl-CoA -> ADP + H+ + (S)-Methylmalonyl-CoA + Phosphate | cytosol | 6.4.1.3 | WP_086890604 or WP_086891952 | -
Succinyl-CoA synthetase (ADP-forming) | ATP + CoA + Succinate <-> ADP + Phosphate + Succinyl-CoA | cytosol | 6.2.1.5 | WP_086890455 and WP_086890456 | -
Succinyl-coA reductase (NADPH) | H+ + NADPH + Succinyl-CoA <-> CoA + NADP+ + Succinic semialdehyde | cytosol | 1.2.1.76 | WP_086890505 | -
Gamma-hydroxybutyrate dehydrogenase (NADPH) | H+ + NADPH + Succinic semialdehyde <-> Gamma-hydroxybutyrate + NADP+ | cytosol | 1.1.1.-, 1.1.1. | WP_086892125 | -
Acetyl-CoA C-acetyltransferase | 2 Acetyl-CoA <-> Acetoacetyl-CoA + CoA | cytosol | 2.3.1.9 | WP_086890533 or WP_086890755 or WP_086891914 | -
3-hydroxyacyl-CoA dehydrogenase (acetoacetyl-CoA) | Acetoacetyl-CoA + H+ + NADH <-> (S)-3-Hydroxybutanoyl-CoA + NAD+ | cytosol | 1.1.1.35 | WP_049146698 | -
3-hydroxyacyl-CoA dehydratase (3-hydroxybutanoyl-CoA) | (S)-3-Hydroxybutanoyl-CoA <-> Crotonoyl-CoA + H2O | cytosol | 4.2.1.55 | WP_049146700 or WP_049146705 or WP_086890687 | -
3-ketoacyl-CoA thiolase | Acetoacetyl-CoA + CoA -> 2 Acetyl-CoA | cytosol | 2.3.1.9 | WP_086890755 | -
Acetyl-CoA carboxylase | Acetyl-CoA + ATP + Bicarbonate -> ADP + H+ + Malonyl-CoA + Phosphate | cytosol | 6.4.1.2 | WP_086890604 or WP_086891945 | -

Genes: WP_086890533, WP_086890755, WP_086891914, WP_086890604, WP_086891945, WP_086890658, WP_086890663, WP_049146700, WP_049146705, WP_086890687, WP_086891399, WP_086891679, WP_086892125, WP_049146698, WP_086891984, WP_086890518, WP_086890870, WP_086892001, WP_086891262, WP_086891954, WP_086891991, WP_086891952, WP_086890662, WP_086890505, WP_086890455, WP_086890456